A compound

Properties:
* Formula: C5H10O7PR

Reactions:
* 2',3'-Cyclic nucleotide + H2O <=> this compound (R03422, EC 3.1.4.37)

Name of this compound: Nucleoside 2'-phosphate
KEGG compound C03418

Comment:
* Generic compound in reaction hierarchy

Cross-references:
* PubChem: 6247
